pub1
Schizosaccharomyces pombe, Gene Ontology annotations (PomBase)

Regulator gene: SPAC11G7.02, HECT-type ubiquitin-protein ligase E3 Pub1

Targets (4):
- aat1 (SPBC359.03c), amino acid permease: target of ubiquitin protein ligase activity, direct assay, during or as part of negative regulation of Golgi to plasma membrane protein transport, PMID 22194353
- any1 (SPBC18H10.20c), arrestin-related substrate adaptor Any1: target of ubiquitin protein ligase activity, mutant phenotype, during or as part of clathrin-dependent endocytosis, PMID 24876389
- nbr1 (SPBP35G2.11c), protein Nbr1: target of ubiquitin protein ligase activity, mutant phenotype, during or as part of cytoplasm to vacuole targeting by the NVT pathway, PMID 26365378
- cdc25 (SPAC24H6.05), protein tyrosine phosphatase Cdc25: target of ubiquitin protein ligase activity, mutant phenotype, PMID 8635463
